Caption: Increased vulnerability to the depression-like effects of chronic social defeat stress occurs in part via priming of BDNF signaling in the nucleus accumbens (NAc). Under control conditions (left), BDNF activation of TrkB signaling is limited. However, after some prior stimulus that increases susceptibility (e.g., repeated stress, chronic cocaine exposure; right), BDNF–TrkB signaling is increased in the NAc, causing enhanced phosphorylation and activity of several downstream-signaling mediators, including cAMP response element binding protein (CREB). This maladaptive response occurs not only through increased BDNF release into the NAc from the VTA, but also through epigenetic modifications that further prime BDNF signaling cascades. For example, chronic stress increases Ras expression in NAc of susceptible animals by decreasing G9a binding at the H-Ras1 gene promoter, causing reduced levels of repressive H3K9me2 (dimethyl-Lys9-histone H3, a major form of repressive histone methylation). Ras also appears to be a target for CREB, creating a pathological feed-forward loop that promotes CREB activation and Ras expression as well as depression-like behavior. The figure also shows the induction of another pathway downstream of BDNF, including inhibitor of kappa kinase (IKK) and nuclear factor kappa B (NFκB) — possibly downstream of the p75 BDNF receptor — in the NAc after chronic social defeat stress in susceptible animals.
Paper: The Brain Reward Circuitry in Mood Disorders. Scott J. Russo, et al. Nat Rev Neurosci. ;14(9):10.1038/nrn3381. PMC3867253, F4
Pathway figure: Brain Reward Circuitry in Mood Disorders
